Organism: Homo sapiens
Source: CollecTRI
Content: signed transcription factor to target gene interactions collected from curated and text-mined resources

Activated targets (1):
- IL6 (interleukin 6): TRRUST; PMID 19379743

Transcription factor: ZMYND11 (zinc finger MYND-type containing 11)
